Organism: Homo sapiens
Source: Exocarta, tissue

Members (5):
1. CD63, CD9, ICAM1, NT5E, TSG101

Category: Glioblastoma cells